Equation: L-amino acyl-L-cysteinyl-[protein] + ATP = (1S,4R)-2-(C-substituted-aminomethyl)-4-acyl-2-thiazoline-[protein] + ADP + phosphate + H(+)
Left side:
- L-amino acyl-L-cysteinyl-[protein]: GENERIC:16325; reactive part an L-amino acyl-L-cysteinyl dipeptide residue (CHEBI:145821)
- ATP [ATP(4−)]: CHEBI:30616; formula C10H12N5O13P3, charge -4; SMILES Nc1ncnc2c1ncn2[C@@H]1O[C@H](COP(=O)([O-])OP(=O)([O-])OP(=O)([O-])[O-])[C@@H](O)[C@H]1O
Right side:
- (1S,4R)-2-(C-substituted-aminomethyl)-4-acyl-2-thiazoline-[protein]: GENERIC:16320; reactive part (1S,4R)-2-(C-substituted-aminomethyl)-4-acyl-2-thiazoline residue (CHEBI:145824)
- ADP [ADP(3−)]: CHEBI:456216; formula C10H12N5O10P2, charge -3; SMILES Nc1ncnc2c1ncn2[C@@H]1O[C@H](COP(=O)([O-])OP(=O)([O-])[O-])[C@@H](O)[C@H]1O
- phosphate [hydrogenphosphate]: CHEBI:43474; formula HO4P, charge -2; SMILES O=P([O-])([O-])O
- H(+) [hydron]: CHEBI:15378; formula H, charge 1; SMILES [H+]
Reaction SMILES (left to right): *N[C@@H](*)C(=O)N[C@@H](CS)C(*)=O.NC1=NC=NC2=C1N=CN2[C@@H]1O[C@H](COP(=O)([O-])OP(=O)([O-])OP(=O)([O-])[O-])[C@@H](O)[C@H]1O>>*N[C@@H](*)C1=N[C@H](C(*)=O)CS1.NC1=NC=NC2=C1N=CN2[C@@H]1O[C@H](COP(=O)([O-])OP(=O)([O-])[O-])[C@@H](O)[C@H]1O.O=P([O-])([O-])O.[H+]
Status: approved, chemically balanced.

Literature: PMID:30912640, PMID:20210311, PMID:3661981, PMID:24214017, PMID:22401305, PMID:20540059, PMID:26098679

Enzyme classification: EC 6.2.2.2, oxazoline synthase; EC 6.2.2.3, thiazoline synthase
Cross-references: MetaCyc RXN-21181
Rhea entry RHEA:63348.
